Relations of Homo sapiens RELA in NCI Pathway Interaction Database, through Pathway Commons
The pairs below are inferred automatically from reactions and complexes. Any citations are for those, not for the pair itself.

RELA has its phosphorylation controlled by BTRC [PMID 16691505, 16888388].